MNXR183868: fatty acid elongation

Reaction: malonyl-CoA (MNXM1106093) + a long-chain fatty acyl-CoA (MNXM734221) = CO2 (MNXM13) + CoA (MNXM727276) + a very-long-chain fatty acyl-CoA (MNXM728070)
Not balanced or not checked.
Compounds:
- malonyl-CoA (MNXM1106093; chebi:57384), C24H33N7O19P3S, charge -5, SMILES CC(C)(COP(=O)([O-])OP(=O)([O-])OC[C@H]1O[C@@H](N2C=NC3=C2N=CN=C3N)[C@H](O)[C@@H]1OP(=O)([O-])[O-])[C@@H](O)C(=O)NCCC(=O)NCCSC(=O)CC(=O)[O-]
- a long-chain fatty acyl-CoA (MNXM734221; metacycM:Long-Chain-Acyl-CoAs), C34H55N7O17P3S*, charge -4, SMILES [*]CCCCCCCCCCCCC(=O)SCCNC(=O)CCNC(=O)[C@H](O)C(C)(C)COP(=O)([O-])OP(=O)([O-])OC[C@H]1O[C@@H](N2C=NC3=C2N=CN=C3N)[C@H](O)[C@@H]1OP(=O)([O-])[O-]
- CO2 (MNXM13; chebi:16526), CO2, charge 0, SMILES O=C=O
- CoA (MNXM727276; chebi:57287), C21H32N7O16P3S, charge -4, SMILES CC(C)(COP(=O)([O-])OP(=O)([O-])OC[C@H]1O[C@@H](N2C=NC3=C2N=CN=C3N)[C@H](O)[C@@H]1OP(=O)([O-])[O-])[C@@H](O)C(=O)NCCC(=O)NCCS
- a very-long-chain fatty acyl-CoA (MNXM728070; metacycM:VERY-LONG-CHAIN-FATTY-ACYL-COA), C44H75N7O17P3S*, charge -4, SMILES [*]CCCCCCCCCCCCCCCCCCCCCCC(=O)SCCNC(=O)CCNC(=O)[C@H](O)C(C)(C)COP(=O)([O-])OP(=O)([O-])OC[C@H]1O[C@@H](N2C=NC3=C2N=CN=C3N)[C@H](O)[C@@H]1OP(=O)([O-])[O-]

The same reaction in each source database:
- ModelSEED rxn41116 (fatty acid elongation): Malonyl-CoA + Long-Chain-Acyl-CoAs = CoA + CO2 + VERY-LONG-CHAIN-FATTY-ACYL-COA
